MNXR193368: 3-amino-4-hydroxybenzoate,NADPH:oxygen oxidoreductase (2-hydroxylating)

Reaction: 3-amino-2,4-dihydroxybenzoate (MNXM1132425) + NADP(+) (MNXM5) + H2O (WATER) = H(+) (MNXM1) + 3-amino-4-hydroxybenzoate (MNXM5513) + O2 (MNXM735438) + NADPH (MNXM738702)
Mass and charge balanced.
Compounds:
- 3-amino-2,4-dihydroxybenzoate (MNXM1132425; chebi:180657), C7H6NO4, charge -1, SMILES NC1=C(O)C(C(=O)[O-])=CC=C1O
- NADP(+) (MNXM5; chebi:58349), C21H25N7O17P3, charge -3, SMILES NC(=O)C1=CC=C[N+]([C@@H]2O[C@H](COP(=O)([O-])OP(=O)([O-])OC[C@H]3O[C@@H](N4C=NC5=C4N=CN=C5N)[C@H](OP(=O)([O-])[O-])[C@@H]3O)[C@@H](O)[C@H]2O)=C1
- H2O (WATER; mnx:WATER), H2O, charge 0, SMILES [H]O[H]
- H(+) (MNXM1; mnx:PROTON), H, charge 1, SMILES [H+]
- 3-amino-4-hydroxybenzoate (MNXM5513; chebi:60005), C7H6NO3, charge -1, SMILES NC1=CC(C(=O)[O-])=CC=C1O
- O2 (MNXM735438; chebi:15379), O2, charge 0, SMILES O=O
- NADPH (MNXM738702; chebi:57783), C21H26N7O17P3, charge -4, SMILES NC(=O)C1=CN([C@@H]2O[C@H](COP(=O)([O-])OP(=O)([O-])OC[C@H]3O[C@@H](N4C=NC5=C4N=CN=C5N)[C@H](OP(=O)([O-])[O-])[C@@H]3O)[C@@H](O)[C@H]2O)C=CC1
EC numbers: 1.14.13.249 (3-amino-4-hydroxybenzoate 2-monooxygenase)

The same reaction in each source database:
- KEGG R12912 (3-amino-4-hydroxybenzoate,NADPH:oxygen oxidoreductase (2-hydroxylating)): 3-Amino-4-hydroxybenzoate + NADPH + H+ + Oxygen <=> 3-Amino-2,4-dihydroxybenzoate + NADP+ + H2O
- MetaCyc RXN-21732: 3-amino-4-hydroxybenzoate + dioxygen + NADPH + H+ => 3-amino-2,4-dihydroxybenzoate + H2O + NADP+
- Rhea 68992: 3-amino-4-hydroxybenzoate + NADPH + O2 + H(+) = 3-amino-2,4-dihydroxybenzoate + NADP(+) + H2O
